Enzyme: hik2
Organism: Synechocystis sp.
Source: iPTMnet
Note: the organism is that of the substrates

Substrates (phosphorylation sites) (1):
- hik2: H185 (UniProt); PMID 26904089
